RHEA:17481: 2 cob(I)alamin + NAD(+) + H(+) = 2 cob(II)alamin + NADH

Left side:
- 2 x cob(I)alamin [cob(I)alamin(1−)]: CHEBI:60488; formula C62H88CoN13O14P, charge -1; SMILES CC1=C2N3[C@@H]4[C@H](CC(N)=O)[C@@]2(C)CCC(=O)NC[C@@H](C)OP(=O)([O-])O[C@H]2[C@@H](O)[C@H](O[C@@H]2CO)n2c[n+](c5cc(C)c(C)cc52)[Co-4]325[N+]3=C1[C@@H](CCC(N)=O)C(C)(C)C3=CC1=[N+]2C(=C(C)C2=[N+]5[C@]4(C)[C@@](C)(CC(N)=O)[C@@H]2CCC(N)=O)[C@@](C)(CC(N)=O)[C@@H]1CCC(N)=O
- NAD(+) [NAD(1−)]: CHEBI:57540; formula C21H26N7O14P2, charge -1; SMILES NC(=O)c1ccc[n+]([C@@H]2O[C@H](COP(=O)([O-])OP(=O)([O-])OC[C@H]3O[C@@H](n4cnc5c(N)ncnc54)[C@H](O)[C@@H]3O)[C@@H](O)[C@H]2O)c1
- H(+) [hydron]: CHEBI:15378; formula H, charge 1; SMILES [H+]
Right side:
- 2 x cob(II)alamin: CHEBI:16304; formula C62H88CoN13O14P, charge 0; SMILES CC1=C2N3[C@@H]4[C@H](CC(N)=O)[C@@]2(C)CCC(=O)NC[C@@H](C)OP(=O)([O-])O[C@H]2[C@@H](O)[C@H](O[C@@H]2CO)n2c[n+](c5cc(C)c(C)cc52)[Co-3]325[N+]3=C1[C@@H](CCC(N)=O)C(C)(C)C3=CC1=[N+]2C(=C(C)C2=[N+]5[C@]4(C)[C@@](C)(CC(N)=O)[C@@H]2CCC(N)=O)[C@@](C)(CC(N)=O)[C@@H]1CCC(N)=O
- NADH [NADH(2−)]: CHEBI:57945; formula C21H27N7O14P2, charge -2; SMILES NC(=O)C1=CN([C@@H]2O[C@H](COP(=O)([O-])OP(=O)([O-])OC[C@H]3O[C@@H](n4cnc5c(N)ncnc54)[C@H](O)[C@@H]3O)[C@@H](O)[C@H]2O)C=CC1
Reaction SMILES (left to right): [H][C@]12[C@H](CC(N)=O)[C@@]3(C)CCC(=O)NC[C@@H](C)OP(=O)([O-])O[C@H]4[C@@H](O)[C@H](O[C@@H]4CO)N4/C=[N+](\C5=CC(C)=C(C)C=C54)[Co-4]456N1/C3=C(/C)C1=[N+]4/C(=C\C3=[N+]5/C(=C(/C)C4=[N+]6[C@]2(C)[C@@](C)(CC(N)=O)[C@@H]4CCC(N)=O)[C@@](C)(CC(N)=O)[C@@H]3CCC(N)=O)C(C)(C)[C@@H]1CCC(N)=O.[H][C@]12[C@H](CC(N)=O)[C@@]3(C)CCC(=O)NC[C@@H](C)OP(=O)([O-])O[C@H]4[C@@H](O)[C@H](O[C@@H]4CO)N4/C=[N+](\C5=CC(C)=C(C)C=C54)[Co-4]456N1/C3=C(/C)C1=[N+]4/C(=C\C3=[N+]5/C(=C(/C)C4=[N+]6[C@]2(C)[C@@](C)(CC(N)=O)[C@@H]4CCC(N)=O)[C@@](C)(CC(N)=O)[C@@H]3CCC(N)=O)C(C)(C)[C@@H]1CCC(N)=O.NC(=O)C1=CC=C[N+]([C@@H]2O[C@H](COP(=O)([O-])OP(=O)([O-])OC[C@H]3O[C@@H](N4C=NC5=C4N=CN=C5N)[C@H](O)[C@@H]3O)[C@@H](O)[C@H]2O)=C1.[H+]>>[H][C@]12[C@H](CC(N)=O)[C@@]3(C)CCC(=O)NC[C@@H](C)OP(=O)([O-])O[C@H]4[C@@H](O)[C@H](O[C@@H]4CO)N4/C=[N+](\C5=CC(C)=C(C)C=C54)[Co-3]456N1/C3=C(/C)C1=[N+]4/C(=C\C3=[N+]5/C(=C(/C)C4=[N+]6[C@]2(C)[C@@](C)(CC(N)=O)[C@@H]4CCC(N)=O)[C@@](C)(CC(N)=O)[C@@H]3CCC(N)=O)C(C)(C)[C@@H]1CCC(N)=O.[H][C@]12[C@H](CC(N)=O)[C@@]3(C)CCC(=O)NC[C@@H](C)OP(=O)([O-])O[C@H]4[C@@H](O)[C@H](O[C@@H]4CO)N4/C=[N+](\C5=CC(C)=C(C)C=C54)[Co-3]456N1/C3=C(/C)C1=[N+]4/C(=C\C3=[N+]5/C(=C(/C)C4=[N+]6[C@]2(C)[C@@](C)(CC(N)=O)[C@@H]4CCC(N)=O)[C@@](C)(CC(N)=O)[C@@H]3CCC(N)=O)C(C)(C)[C@@H]1CCC(N)=O.NC(=O)C1=CN([C@@H]2O[C@H](COP(=O)([O-])OP(=O)([O-])OC[C@H]3O[C@@H](N4C=NC5=C4N=CN=C5N)[C@H](O)[C@@H]3O)[C@@H](O)[C@H]2O)C=CC1
Status: approved, chemically balanced.
Cross-references: KEGG R00099
Comment: This reaction may occur spontaneously.

Literature: PMID:4390543
